Regulator: RAB27A (RAB27A, member RAS oncogene family)
Species: Homo sapiens
Database: CollecTRI2
Regulator class: other regulator or complex
Content: signed links from curated resources and from text mining of abstracts (ExTRI2); counts in brackets are statements of an increase or a decrease

Activated targets (1):
- RAB27B (RAB27B, member RAS oncogene family): GOA; PMID 23092844
